Organisms with evidence: Streptomyces lividus
Source: MetaCyc
The source copy stores no step order; order and directions below are inferred from shared metabolites.

Reaction steps:
1. paromamine + 5-phospho-α-D-ribose 1-diphosphate => 5''-phosphoribosylparomamine + diphosphate (EC 2.4.2.-)
   enzyme: paromamine phosphoribosyltransferase [Streptomyces lividus], encoded by livL (Q2MF61)
2. 5''-phosphoribosylparomamine + H2O => 5-ribosylparomamine + phosphate (EC 3.1.3.-)
   enzyme: 5''-phosphoribosylparomamine phosphatase [Streptomyces lividus], encoded by livP (Q2MF64)
3. UDP-N-acetyl-α-D-glucosamine + 5-ribosylparomamine => 2'''-acetyl-6'''-hydroxyparomomycin + UDP + H+ (EC 2.4.1.-)
   enzyme: UDP-GlcNAc:ribosylparomamine N-acetylglucosaminyltransferase [Streptomyces lividus], encoded by livF (Q2MF63)
4. 2'''-acetyl-6'''-hydroxyparomomycin + H2O => 6'''-hydroxyparomomycin + acetate (EC 3.5.1.-)
   enzyme: 2'''-acetyl-6'''-hydroxyparomomycin deacetylase [Streptomyces lividus], encoded by livD (Q2MF62)
5. 6'''-hydroxyparomomycin + oxygen => 6'''-oxoparomomycin + hydrogen peroxide (EC 1.1.3.-)
   enzyme: 6'''-hydroxyparomomycin oxidase [Streptomyces lividus], encoded by livQ (Q2MF66)
6. 6'''-oxoparomomycin + L-glutamate <=> paromomycin + 2-oxoglutarate (EC 2.6.1.-)
   enzyme: glutamate--6'-oxoparomomycin aminotransferase [Streptomyces lividus], encoded by livB (Q2MF60); cofactors: pyridoxal 5'-phosphate

Genes (6): livL, livP, livF, livD, livQ, livB

The pathway described above is: paromomycin biosynthesis

Identifier: PWY-7018
Pathway class: Antibiotic Biosynthesis
Expected taxonomic range: Bacteria
